Acetylcholine accumulation in synapses leads to Increased Muscarinic Acetylcholine Receptors
Key event relationship 1857, AOP-Wiki
Upstream event: Acetylcholine accumulation in synapses
Downstream event: Increased Muscarinic Acetylcholine Receptors

Taxa (evidence): human (high), zebrafish (high), rat (high)
Life stages: All life stages (high)
Sex: Unspecific (high)

Part of:
- Acetylcholinesterase Inhibition Leading to Neurodegeneration (AOP 281)

Description:
Acetylcholine (ACh) is a neurotransmitter within the central nervous system and peripheral nervous system that activates both muscarinic and nicotinic receptors (Haga, 2013). Muscarinic receptors are metabotropic and act using slower transmission signaling compared to the more direct ionotropic receptors (Miller and Yeh, 2016).

Evidence collection:
Evidence was collected in multiple ways: literature searches of external databases, review of related KEs and KERS in the AOPWiki, and consultation with experts. Extensive literature searches were conducted in Scopus, Pubmed, and Google Scholar using keywords applicable to each KE, with an initial focus on zebrafish data to then focusing on rat data. Related KEs and KERs in the AOPWiki were also reviewed for relevant evidence and their sources. The “snowball method” was used to find additional articles, i.e., relevant citations within an article were obtained if they provided additional evidence. EndNote reference managing software was used to store results from the literature searches and when possible, a pdf of the manuscript was attached to each record. Papers were reviewed and categorized by whether they contained data to support one or more parts of the AOP. An Excel spreadsheet was used to record reviewed papers and any information worth noting.

Weight of evidence:
Binding of Ach to muscarinic receptors has been well documented to activate the receptor (Miller and Yeh, 2016). Using radiolabeled ACh ([3H]-ACh), experimenters have determined the binding kinetics between ACh and muscarinic receptors (Kellar et al., 1985, Uchida et al., 1978). Additionally, a computational model was recently developed modeling a CA1 pyramidal neuron’s response to activation of M1 receptors in the presence of ACh (Mergenthal et al., 2020)

Biological plausibility:
It is well known that muscarinic receptors bind ACh. Muscarinic receptors are found in the target organs of parasympathetic neurons and in various parts of the central nervous system (Haga, 2013). Muscarinic receptors expressed in the brain are the M1, M2, and M4 subtypes more than the M3 or M5 subtypes (Lebois et al., 2018).

Empirical evidence:
- Symptoms from increasing ACh levels are partially reduced when pretreated with muscarinic antagonists like atropine (Faria et al., 2015, King and Aaron, 2015).
- Rats and rabbits pretreated with a combination of Neostigmine or Physostigmine (reversible AChE inhibitor), Mecamylamine (nicotinic receptor antagonist), or Atropine (mAChR antagonist) and later exposed to Soman, a strong irreversible AChE inhibitor, showed a significantly increased survival rate and overall reduced brain ACh levels compared to the control group (Harris et al., 1980).

Uncertainties and inconsistencies:
There are no known uncertainties or inconsistencies with this relationship.

Quantitative understanding:
Table 1. Summary of available quantitative data describing responses of mAChR activation by ACh. k1 and k-1 are the forward and reverse rate binding constants, respectively. Kd is the dissociation constant, IC50 is the half maximal inhibitory concentration, and Bmax is the maximal binding capacity.
Upstream Synaptic ACh Accumulation | Downstream Muscarinic Receptor Activation | Brief Summary | Species / Model | Reference | |
|
[3H]-Acetylcholine | Non-specific mAChR (cerebral cortex tissue): k1 = 0.034 nM-1 min-1 k-1 = 1.04 min-1 Kd = 35.2 ± 3.2 nM IC50 = (many) Bmax = 18.2 ± 1.0 fmol/mg tissue | 318 ± 17 fmol/mg protein | Provides binding constants to various tissues in the rat brain and rat heart atrium, providing association and dissociation rate constants, Kd values, IC50 values against various competing compounds, and Bmax for radiolabeled acetylcholine. | Male Sprague-Dawley rats (250-350g) | Kellar et al. (1985) | |
Acetylcholine | M1 Receptor kinetic parameters fitted to Falkenburger et al. (2010) data: k1 (kfL1) = 2.78 mM-1 ms-1 k-1 (kbL1) = 2.15x10-3 ms-1 | Computational model of a CA1 pyramidal neuron that incorporates mAChR activation through acetylcholine application, intracellular calcium dynamics, and its electrophysiological response. They provide the kinetics in response to acetylcholine application and provide the associated kinetic rate constants. | Computational model | Mergenthal et al. (2020) | |
[3H]-Acetylcholine | Non-specific mAChR: Kd = 20 nM Bmax (maximum binding): 0.8-1.2 pmoles/mg protein | Using radiolabeled acetylcholine ([3H]acetylcholine), Sprague-Dawley rats, provides Kd and maximum binding values for acetylcholine to 'synaptic membrane' from brain tissue. | Sprague-Dawley rats (200-300g) | Uchida et al. (1978) | |

Taxonomic applicability:
Muscarinic receptors are found in a wide variety of species, both vertebrates and invertebrates, and cholinergic transmissions occur at all stages in (Burke et al., 2017, Garcia et al., 2016, Miller and Yeh, 2016).

References:
Burke, R. D., Todd, S. W., Lumsden, E., Mullins, R. J., Mamczarz, J., Fawcett, W. P., Gullapalli, R. P., Randall, W. R., Pereira, E. F. R. & Albuquerque, E. X. 2017. Developmental neurotoxicity of the organophosphorus insecticide chlorpyrifos: from clinical findings to preclinical models and potential mechanisms. Journal of Neurochemistry, 142, 162-177. DOI: 10.1111/jnc.14077.
Falkenburger, B. H., Jensen, J. B. & Hille, B. 2010. Kinetics of M1 muscarinic receptor and G protein signaling to phospholipase C in living cells. The Journal of general physiology, 135, 81-97. DOI: 10.1085/jgp.200910344.
Faria, M., Garcia-Reyero, N., Padrós, F., Babin, P. J., Sebastián, D., Cachot, J., Prats, E., Arick Ii, M., Rial, E., Knoll-Gellida, A., Mathieu, G., Le Bihanic, F., Escalon, B. L., Zorzano, A., Soares, A. M. & Raldúa, D. 2015. Zebrafish Models for Human Acute Organophosphorus Poisoning. Sci Rep, 5, 15591. DOI: 10.1038/srep15591.
Garcia, G. R., Noyes, P. D. & Tanguay, R. L. 2016. Advancements in zebrafish applications for 21st century toxicology. Pharmacology and Therapeutics, 161, 11-21. DOI: 10.1016/j.pharmthera.2016.03.009.
Haga, T. 2013. Molecular properties of muscarinic acetylcholine receptors. Proceedings of the Japan Academy Series B: Physical and Biological Sciences, 89, 226-256. DOI: 10.2183/pjab.89.226.
Harris, L. W., Stitcher, D. L. & Heyl, W. C. 1980. The effects of pretreatments with carbamates, atropine and mecamylamine on survival and on soman-induced alterations in rat and rabbit brain acetylcholine. Life Sci, 26, 1885-91. DOI: 10.1016/0024-3205(80)90617-7.
Kellar, K. J., Martino, A. M., Hall, D. P., Jr., Schwartz, R. D. & Taylor, R. L. 1985. High-affinity binding of [3H]acetylcholine to muscarinic cholinergic receptors. J Neurosci, 5, 1577-82. DOI: 10.1523/jneurosci.05-06-01577.1985.
King, A. M. & Aaron, C. K. 2015. Organophosphate and Carbamate Poisoning. Emergency Medicine Clinics of North America, 33, 133-151. DOI: 10.1016/j.emc.2014.09.010.
Lebois, E. P., Thorn, C., Edgerton, J. R., Popiolek, M. & Xi, S. 2018. Muscarinic receptor subtype distribution in the central nervous system and relevance to aging and Alzheimer's disease. Neuropharmacology, 136, 362-373. DOI: 10.1016/j.neuropharm.2017.11.018.
Mergenthal, A., Bouteiller, J.-M. C., Yu, G. J. & Berger, T. W. 2020. A Computational Model of the Cholinergic Modulation of CA1 Pyramidal Cell Activity. Frontiers in Computational Neuroscience, 14. DOI: 10.3389/fncom.2020.00075.
Miller, S. L. & Yeh, H. H. 2016. Neurotransmitters and Neurotransmission in the Developing and Adult Nervous System. Conn's Translational Neuroscience.
Uchida, S., Takeyasu, K., Ichida, S. & Yoshida, H. 1978. Muscarinic cholinergic receptors in mammalian brain: differences between bindings of acetylcholine and atropine. Jpn J Pharmacol, 28, 853-62. DOI: 10.1254/jjp.28.853.